Eif6: innate immunity interactions
Curated in InnateDB. Organism: Mus musculus.

Eed interacts with Eif6 (physical association). coimmunoprecipitation, stem cell, embryo, PMID 24457600; affinity chromatography technology, PMID 24457600